Text mining of the figure suggests these Homo sapiens genes: HPD, ACLY, FAH, FH, SDHB

Caption: Metabolic pathways and the mutual regulation relationships in different treatments. The pathway notes and arrows in different colors represent the regulation pathways for different treatments. Red represents the common regulation pathway of NaCl treatments (YCK and YP treatment) and Na2CO3 treatments (JCK and JP treatment), yellow represents the regulation pathway of NaCl treatments (YCK and YP treatment), and blue represents the regulation pathway of Na2CO3 treatments (JCK and JP treatment). The ellipse indicates the obviously changed transcription factors, and the bold font indicates the differentially expressed metabolites (DEMs). The data in the box represents the average expression of metabolites for the two treatments (log2FC), in which red indicates upregulation, and blue indicates downregulation.
Paper: Transcriptomic and Metabolomic Analyses Reveal the Differential Regulatory Mechanisms of Compound Material on the Responses of Brassica campestris to Saline and Alkaline Stresses. Ziwei Li, et al. Front Plant Sci. 2022;13:820540. PMC8905141, F5
Pathway figure: Transcriptomic and Metabolomic Analyses Reveal the Differential Regulatory Mechanisms of Compound Material on the Responses of Brassica campestris to Saline and Alkaline Stresses
